Reaction: Acetyl-CoA + 5-Methoxytryptamine <-> Coenzyme A + Melatonin (SABIO-RK)

Oryza sativa: aralkylamine N-acetyltransferase (EC 2.3.1.87), SNAT1 (Q5KQI6). Source: Molecular cloning of rice serotonin N-acetyltransferase, the penultimate gene in plant melatonin biosynthesis (PMID 22998587).
  - Acetyl-CoA + 5-Methoxytryptamine => Coenzyme A + Melatonin
  values for mutant 83 N-terminal residues deletion, pH 8.8, 30.0 °C: Km(5-Methoxytryptamine) 0.000375 M
Ovis aries: aralkylamine N-acetyltransferase (EC 2.3.1.87), AANAT (Q29495). Source: Arylamine N-acetyltransferase and arylalkylamine N-acetyltransferase in the mammalian pineal gland (PMID 6469990).
  - 5-Methoxytryptamine + Acetyl-CoA => Coenzyme A + Melatonin; tissue pineal gland; pH 6.8, 37 °C; Vmax 6e-09 ± 2.64e-10 mol s^-1 g^-1, concentration(Acetyl-CoA) 0.001 M, Km(5-Methoxytryptamine) 2.8e-05 ± 1e-06 M
Rattus norvegicus: aralkylamine N-acetyltransferase (EC 2.3.1.87), Aanat (Q64666). Source: Arylamine N-acetyltransferase and arylalkylamine N-acetyltransferase in the mammalian pineal gland (PMID 6469990).
  - 5-Methoxytryptamine + Acetyl-CoA => Coenzyme A + Melatonin; tissue pineal gland; pH 6.8, 37 °C; Vmax 5.833e-08 ± 2.333e-09 mol s^-1 g^-1, Km(5-Methoxytryptamine) 0.0028 ± 0.000224 M, concentration(Acetyl-CoA) 0.001 M